Text mining of the figure suggests these Homo sapiens genes: AOC2, OLR1, AADAT, AOC1, AOC3

Caption: In the shoots, a strong induction was observed of LOX2 after JA treatment, whereas in the roots LOX2 did not respond and only a two-fold up regulation of LOX1 was observed. In both roots and shoots, RJA and SJA differentially affected the expression of the AOC and OPR3 genes. Heat maps represent the log2 of the fold changes in expression after RJA or SJA compared to CON for all genes that were significantly affected in at least one of the treatment groups (ANOVA, FDR corrected P-value <0.1). RRJA, Root tissue RJA treatment; RSJA Root tissue SJA treatment; SRJA, Shoot tissue RJA treatment; SSJA, Shoot tissue SJA treatment.
Paper: Plants Know Where It Hurts: Root and Shoot Jasmonic Acid Induction Elicit Differential Responses in Brassica oleracea . Tom O.G. Tytgat, et al. PLoS One. 2013;8(6):e65502. PMC3679124, F6
Pathway figure: Plants Know Where It Hurts: Root and Shoot Jasmonic Acid Induction Elicit Differential Responses in Brassica oleracea
